# CERS4
Type: protein
Organism: Homo sapiens
Identifier: Q9HA82
Protein name: Ceramide synthase 4

Curated causal relations that act on it:
CSNK2A1 (Casein kinase II subunit alpha) up-regulates the activity of CERS4 by phosphorylation at Ser347 (IRSDVEEsDSSEEAA), Ser350 (DVEESDSsEEAAAAQ), Ser349 (SDVEESDsSEEAAAA), Ser342 (QMEKDIRsDVEESDS).
  Evidence (PMID 26887952; Homo sapiens, HEK-293 cell): Most of the phosphorylated residues conformed to a consensus motif for phosphorylation by casein kinase 2 (CK2), and treatment of cells with the CK2-specific inhibitor CX-4945 lowered the phosphorylation levels of CERS2, -4, -5, and -6. Phosphorylation of CERS2 was especially important for its catalytic activity, acting mainly by increasing itsVmaxvalue.